TNFAIP1 (tumor necrosis factor, alpha-induced protein 1 (endothelial))
Signalling relations curated in SPIKE. Organism: Homo sapiens.

Interacts with: RHOB (Y2H) [PMID 19637314]